LPS lipid A biosynthesis in Variovorax paradoxus (strain S110)

Class: Bacterial outer membrane biogenesis

Member: UDP-3-O-acylglucosamine N-acyltransferase, gene lpxD (Vapar_2609), UniProt C5CKT0, EC 2.3.1.191
  a UDP-3-O-[(3R)-3-hydroxyacyl]-alpha-D-glucosamine + a (3R)-hydroxyacyl-[ACP] = a UDP-2-N,3-O-bis[(3R)-3-hydroxyacyl]-alpha-D-glucosamine + holo-[ACP] + H(+) [RHEA:53836]
  Evidence for the pathway: by sequence model
